EC 2.4.1.30: 1,3-beta-oligoglucan phosphorylase

Other names: beta-1,3-oligoglucan:orthophosphate glucosyltransferase II
Class: Transferases (EC 2.-.-.-) > Glycosyltransferases (EC 2.4.-.-) > Hexosyltransferases (EC 2.4.1.-)
Reaction catalysed:
- [(1->3)-beta-D-glucosyl](n) + phosphate = [(1->3)-beta-D-glucosyl](n-1) + alpha-D-glucose 1-phosphate
Rhea reactions: [(1->3)-beta-D-glucosyl](n) + phosphate = [(1->3)-beta-D-glucosyl](n-1) + alpha-D-glucose 1-phosphate (RHEA:16041)
Comments:
- Does not act on laminarin.
- Differs in specificity from EC 2.4.1.31 and EC 2.4.1.97.
